Pathway figure: New Metabolomic Signature in Type-2 Diabetes Mellitus and Its Pathophysiology
Paper: A New Metabolomic Signature in Type-2 Diabetes Mellitus and Its Pathophysiology. Inken Padberg, et al. PLoS One. 2014;9(1):e85082. PMC3894948, F5

Caption: The diagram depicts pathways and processes providing a putative molecular basis for the association of diabetes with hypertension. Type-2 diabetic patients with a history of taking anti-hypertensive medication and normotensive diabetic patients were compared to their respective non-diabetic controls. Arrows in dark red indicate an increase or decrease of the specific metabolites in type-2 diabetic patients taking anti-hypertensive medication compared to controls; arrows in light red indicate an increase or decrease of the specific metabolites in type-2 diabetic patients not taking anti-hypertensive medication compared to controls. Arrows in grey indicate an increase or decrease of depicted metabolites as described in the literature. Type-2 diabetic patients taking hypertensive medication exhibit a stronger elevation of hexosamines and glyoxylate upon glucose challenge in comparison to normotensive diabetics. Concomitantly, we observed an increase of arachidonic and dihomo-gamma linolenic acids in type-2 diabetic patients taking anti-hypertensive medication and a decrease in normotensive diabetic patients compared to the corresponding non-diabetic controls. In addition, the ratios of some metabolites derived from arachidonic acid by cyclooxygenase and lipoxygenase activities differ between diabetic and control subjects. Observed metabolic changes may further support an involvement of the RhoA pathway in the development of diabetes. An increase of glyoxylate might indicate a decrease in AGT2 activity which also leads to increased levels of asymmetric dimethylarginine, decreased NO availability and corresponding increased activity of the RhoA kinase pathway. Similarly, hexosamines can also affect RhoA kinase pathway activity.
